EC 3.2.1.8: endo-1,4-beta-xylanase (BRENDA) (part 14 of 24)
Reaction: (Xylbeta(1-4))n + H2O = (Xylbeta(1-4))n-m + (Xylbeta(1-4))m

Zhang, F.; Shi, P.; Bai, Y.; Luo, H.; Yuan, T.; Huang, H.; Yang, P.; Miao, L.; Yao, B. An acid and highly thermostable xylanase from Phialophora sp. G5 (2011), Appl. Microbiol. Biotechnol., 89, 1851-1858.
Organisms: Phialophora sp. CGMCC 3328
Protein: F2VRY7 (gene xyn10G5)
Substrates and products: birch wood xylan + H2O -> ?; composition of the hydrolysis products from oat spelt xylan, birchwood xylan, and soluble wheat arabinoxylan are 43.3% xylose and 56.7% xylobiose, 41.0% xylose and 59.0% xylobiose, and 42.4% xylose, and 57.6% xylobiose, respectively; oat spelt xylan + H2O -> ?; soluble wheat arabinoxylan + H2O -> ? (best substrate of XYN10G5, Under simulated gastric conditions, XYN10G5 is stable and releases more reducing sugars from soluble wheat arabinoxylan)
Metals and ions: Na+, K+, Li+, Ca2+, Mg2+, Mn2+ and EDTA, have little or no effect on the enzyme activity
Inhibitors (-): Ag+ (complete inhibition of XYN10G at 5 mM); Co2+ (strong inhibition of XYN10G at 1 mM); Cu2+ (strong inhibition of XYN10G at 1 mM); Hg2+ (complete inhibition of XYN10G at 5 mM); after treatment with pepsin and trypsin at 37°C for 1 h, XYN10G retains 64.7% and 100% activity, respectively; Ni2+ (strong inhibition of XYN10G at 1 mM); SDS (complete inhibition of XYN10G at 5 mM)
Specific activity: 207.2 µmol/min/mg (purified recombinant XYN10G5, substrate oat spelt xylan, pH 4.0, 70°C); 350.6 µmol/min/mg (purified recombinant XYN10G5, substrate soluble wheat arabinoxylan, pH 4.0, 70°C)
Subunits: x * 55000, recombinant enzyme, SDS-PAGE, x * 40000, about, sequence calculation
Molecular weight: 40000 Da (x * 55000, recombinant enzyme, SDS-PAGE, x * 40000, about, sequence calculation); 55000 Da (x * 55000, recombinant enzyme, SDS-PAGE, x * 40000, about, sequence calculation)
pH optimum: 4
Temperature optimum: 70 °C
pH stability: 3-9 (XYN10G, 70% of maximal activity within this range)
Thermal stability: 70 °C (XYN10G, about 90% of activity remaining after 1 h, 37°C)
Cloning: gene xyn10G5, DNA and amino acid sequence determination and analysis, expression in Pichia pastoris strain GS115
Purification: recombinant enzyme from Pichia pastoris strain GS115 by ultrafiltration, anion exchange chromatography, and gel filtration
Application: industry (XYN10G5 a good candidate for application in the animal feed industry)
Names used: endo-beta-1,4-xylanase; the enzyme belongs to the glycoside hydrolase domain family 10; XYN10G5

Chang, L.; Ding, M.; Bao, L.; Chen, Y.; Zhou, J.; Lu, H. Characterization of a bifunctional xylanase/endoglucanase from yak rumen microorganisms (2011), Appl. Microbiol. Biotechnol., 90, 1933-1942.
Organisms: uncultured microorganism
Protein: E2DQY5 (E2DQY5: from Bos mutus rumen; E2DQY5: RuCelA, a bifunctional xylanase/endoglucanase, EC 3.2.1.8 and EC 3.2.1.73; isolated from rumen from a yak rumen metagenomic library, chinese yak, Bos grunniens)
Natural substrates and products: RuCelA is a bifunctional xylanase/endoglucanase showing activity against xylan and carboxymethyl cellulose. Using xylan and barley glucan as substrates, RuCelA displays obvious synergistic effects with beta-1,4-xylosidase and beta-1,4-glucosidase. RuCelA can produce xylo-oligosaccharides and cello-oligosaccharides in the continuous saccharification of pretreated rice straw
Substrates and products: barley glucan + H2O -> ? (product: the main end-products are monosaccharides, disaccharides, trisacchraides, and tetrasaccharides); birch wood xylan + H2O -> ?; lichenin + H2O -> ?; no activitiy with beta-1,3-glucan, laminarin, or Avicel as substrates; xylan + H2O -> ? (product: the main end-products are monosaccharides, disaccharides, trisacchraides, and tetrasaccharides, mainly xylose, xylobiose, and xylotetrose)
Activators (+): Ca2+ (activates); Co2+ (activates)
Inhibitors (-): Ca2+ (10 mM, activity decreased to 45%); Co2+ (10 mM, activity decreased to 60%); Cu2+ (10 mM, activity decreased to 20%); Mg2+ (10 mM, activity decreased to 70%); Zn2+ (10 mM, activity decreased to 15%)
KM: Michaelis-Menten kinetics; for xylan (0.58 g/l at 65°C, pH 7.0)
Specific activity: 264.1 µmol/min/mg (purified recombinant enzyme, pH 7.0, 65°C); 264.1 µmol/min/mg (xylan as substrate, pH 7.0, 65°C); 805 µmol/min/mg (lichenin as substrate, pH 7.0, 65°C); 938 µmol/min/mg (barley glucan as substrate, pH 7.0, 65°C)
Source tissue: isolated from rumen from a yak rumen metagenomic library, chinese yak, Bos grunniens
Subunits: x * 60600, about, sequence calculation
Molecular weight: 60600 Da (calculated mass)
pH optimum: 7
pH range: 4-10 (activity range)
Temperature optimum: 65 °C
Temperature range: 35-75 °C (activity range)
pH stability: 3 (purified recombinant RuCelA, 24 h, 55% activity remaining); 3 (xylan as substrate, loses 45% of its activity after incubation for 24 h); 4-9 (purified recombinant RuCelA, 24 h, 80% activity remaining); 4-9 (xylan as substrate, remains more than 80% of its activity)
Thermal stability: 30 °C (xylan as substrate, remains stable after treatment for 1 h); 30-50 °C (purified recombinant RuCelA, 1 h, stable); 40 °C (xylan as substrate, remains stable after treatment for 1 h); 50 °C (xylan as substrate, remains stable after treatment for 1 h); 60 °C (purified recombinant RuCelA, 1 h, 60% activity remaining); 60 °C (xylan as substrate, remains 60% activity after treatment for 1 h); 70 °C (purified recombinant RuCelA, 1 h, almost no activity remaining); 70 °C (xylan as substrate, almost loses its activity after treatment for 1 h)
Cloning: expressed in Escherichia coli BL21/pET21a; RuCelA, DNA and amino acid sequence determination and analysis, expression in Escherichia coli strain BL21(DE3)
Purification: the cloned protein from the recombinant strain BL21/pET21a-RuCelA is purified using Ni-NTA resin
Application: biofuel production (RuCelA can produce xylo-oligosaccharides and cell-oligosaccharides in the continuous saccharification of pretreated rice straw, which can be further degraded into fermentable sugars. Therefor, the bifunctional RuCelA distinguishes itself as an ideal candidate for industrial application)
Names used: bifunctional xylanase/endoglucanase (RuCelA, a bifunctional xylanase/endoglucanase, EC 3.2.1.8 and EC 3.2.1.73); RuCelA; xylanase

Michaux, C.; Pouyez, J.; Mayard, A.; Vandurm, P.; Housen, I.; Wouters, J. Structural insights into the acidophilic pH adaptation of a novel endo-1,4-beta-xylanase from Scytalidium acidophilum (2010), Biochimie, 92, 1407-1415.
Organisms: Acidomyces acidophilus
Protein: Xyl1 (Q6VAY1) (gene XYL1)
Function: several sequence and structure modifications appears to be responsible for the acidophilic characteristic of XYL1p 1. The presence of an aspartic acid H bonded to the acid/base catalyst 2. the nature of specifically conserved residues in the active site 3. the negative potential at the surface 4. the decreased number of salt bridges and H bonds in comparison with highly alkaline enzymes
Subunits: homology modeling, enzyme XYL1p has the overall fold typical to family 11 xylanases, comparison of XYL1 structure with other homologous acidophilic, neutrophilic and alkalophilic xylanases, overview
Crystal structure: purified recombinant XYL1p, hanging drop vapour diffusion method, room temperature, 10 mg/ml protein, from 2 M ammonium sulfate, 100 mM CAPS, pH 10.5, and 200 mM lithium sulfate, X-ray diffraction structure determination and analysis at 1.9 A resolution, modeling
Cloning: gene xyl1, expression in Pichia pastoris
Purification: recombinant XYL1p from Pichia astoris by anion exchange chromatography
Names used: endo-1,4-beta-xylanase; XYL1p

Sudo, M.; Sakka, M.; Kimura, T.; Ratanakhanokchai, K.; Sakka, K. Characterization of Paenibacillus curdlanolyticus intracellular xylanase Xyn10B encoded by the xyn10B gene (2010), Biosci. Biotechnol. Biochem., 74, 2358-2360.
Organisms: Paenibacillus curdlanolyticus
Protein: xyn10B (E3WF08) (gene xyn10B)
Substrates and products: birch wood xylan + H2O -> ?; the enzyme hydrolyzes birchwood xylan and xylooligosaccharides, to produce mainly xylobiose, acting as an endoxylanase. Xyn10B also shows transglycosylation activity with xylooligosaccharides, overview; oat spelt xylan + H2O -> ?
Function: the N-terminal domain of the enzyme is required for catalytic activity
Localisation: intracellular
Variants: generation of a truncationmutant lacking the N-terminal domain, the mutant is catalytically inactive
pH optimum: 7.5 (recombinant enzyme)
Temperature optimum: 35 °C (recombinant enzyme)
Cloning: gene xyn10B, DNA and amino acid sequence determination and analysis, expression in Escherichia coli
Names used: the enzyme belongs to the family 10 xylanases; xylanase; Xyn10B

Sinma, K.; Khucharoenphaisan, K.; Kitpreechavanich, V.; Tokuyama, S. Purification and characterization of a thermostable xylanase from Saccharopolyspora pathumthaniensis S582 isolated from the gut of a termite (2011), Biosci. Biotechnol. Biochem., 75, 1957-1963.
Organisms: Saccharopolyspora pathumthaniensis, Saccharopolyspora pathumthaniensis S582
Protein: xynSac (E1APH5) (isolated from the gut of a grass-feeding termite) [Saccharopolyspora pathumthaniensis, Saccharopolyspora pathumthaniensis S582]
Substrates and products: hydrolysis of best substrate beechwood xylan by the enzyme results in formation of xylobiose and xylose as major products. The enzyme is specific for xylan acting as an endo-type xylanase. Soluble oat spelt xylan is also a good substrate, while insoluble oat spelt xylan is not. No activity with Avicel, 4-nitrophenyl beta-D-xylopyranoside, and locust bean gum [Saccharopolyspora pathumthaniensis, Saccharopolyspora pathumthaniensis S582]
Metals and ions: Cs+ (stimulates) [Saccharopolyspora pathumthaniensis]; K+ (stimulates slightly) [Saccharopolyspora pathumthaniensis]; Rb+ (stimulates) [Saccharopolyspora pathumthaniensis]; Sn2+ (stimulates slightly) [Saccharopolyspora pathumthaniensis]
Activators (+): DMSO (stimulates at 1 mM) [Saccharopolyspora pathumthaniensis]; Urea (stimulates at 1 mM) [Saccharopolyspora pathumthaniensis]
Inhibitors (-): Ba2+ [Saccharopolyspora pathumthaniensis]; Cu2+ (slight inhibition) [Saccharopolyspora pathumthaniensis]; EDTA (slight inhibition) [Saccharopolyspora pathumthaniensis]; Fe2+ (slight inhibition) [Saccharopolyspora pathumthaniensis]; Hg2+ (complete inhibition) [Saccharopolyspora pathumthaniensis]; iodoacetic acid [Saccharopolyspora pathumthaniensis]; Na+ (slight inhibition) [Saccharopolyspora pathumthaniensis]; Ni2+ (slight inhibition) [Saccharopolyspora pathumthaniensis]; SDS [Saccharopolyspora pathumthaniensis]; Zn2+ (slight inhibition) [Saccharopolyspora pathumthaniensis]
Localisation: extracellular [Saccharopolyspora pathumthaniensis]
Subunits: x * 36000, SDS-PAGE [Saccharopolyspora pathumthaniensis]
Molecular weight: 36000 Da (x * 36000, SDS-PAGE) [Saccharopolyspora pathumthaniensis]
pH optimum: 6.5 [Saccharopolyspora pathumthaniensis]
pH range: 5-10 (activity range, profile, overview) [Saccharopolyspora pathumthaniensis]
Temperature optimum: 70 °C [Saccharopolyspora pathumthaniensis]
Temperature range: 40-80 °C (activity range, profile, overview) [Saccharopolyspora pathumthaniensis]
pH stability: 5.5-10 (purified enzyme, stable) [Saccharopolyspora pathumthaniensis]
Thermal stability: 50 °C (purified enzyme, 2 h, stable) [Saccharopolyspora pathumthaniensis]; 60 °C (purified enzyme, half-life is 180 min) [Saccharopolyspora pathumthaniensis]; 70 °C (purified enzyme, half-life is 120 min) [Saccharopolyspora pathumthaniensis]; 80 °C (purified enzyme, inactivation) [Saccharopolyspora pathumthaniensis]
Cloning: DNA and amino acid sequence determination and analysis, expression in Escherichia coli strain JM109 [Saccharopolyspora pathumthaniensis]
Purification: native extracellular enzyme 167fold to homogeneity [Saccharopolyspora pathumthaniensis]
Names used: the enzyme is a member of the G10 glucohydrolase family [Saccharopolyspora pathumthaniensis]

Hwang, I.T.; Lim, H.K.; Song, H.Y.; Cho, S.J.; Chang, J.S.; Park, N.J. Cloning and characterization of a xylanase, KRICT PX1 from the strain Paenibacillus sp. HPL-001 (2010), Biotechnol. Adv., 28, 594-601.
Organisms: Paenibacillus sp., Paenibacillus sp. HPL-001
Protein: xyn (B6VF01) [Paenibacillus sp., Paenibacillus sp. HPL-001]
Substrates and products: birch wood xylan + H2O -> xylobiose + xylotriose + xylose + ? (high activity; product: xylobiose is the major product with smaller amounts of xylotriose and xylose, TLC analysis) [Paenibacillus sp., Paenibacillus sp. HPL-001]
Metals and ions: the xylanase activity is not affected by most salts, such as NaCl, LiCl, KCl, NH4Cl, CaCl2, MgCl2, MnCl2, and CsCl2 at 1 mM, or by 1 mM of EDTA, 2-mercaptoethanol, and PMSF [Paenibacillus sp.]
Inhibitors (-): Ca2+ (high inhibition at 5 mM) [Paenibacillus sp.]; Cu2+ [Paenibacillus sp.]; EDTA (high inhibition at 5 mM) [Paenibacillus sp.]; Fe3+ [Paenibacillus sp.]; Mg2+ (high inhibition at 5 mM) [Paenibacillus sp.]; Mn2+ (high inhibition at 5 mM) [Paenibacillus sp.]; the enzyme is not affected by 1 mM of EDTA, 2-mercaptoethanol, and PMSF [Paenibacillus sp.]; Zn2+ [Paenibacillus sp.]
pH optimum: 5.5 (optimum 1) [Paenibacillus sp.]; 9.5 (optimum 2) [Paenibacillus sp.]
pH range: 5-11 (activity range) [Paenibacillus sp.]
Temperature optimum: 50 °C [Paenibacillus sp.]
Temperature range: 20-80 °C (activity range) [Paenibacillus sp.]
Cloning: gene KRICT PX1, DNA and amino acid sequence determination and analysis, genetic structure, sequence comparisons, expression in Escherichia coli strain BL21, subcloning in strain JM109 [Paenibacillus sp.]
Names used: KRICT PX1 [Paenibacillus sp.]; the alkaline xylanase belongs to GH family 10 [Paenibacillus sp.]; xylanase [Paenibacillus sp.]

Qu, W.; Shao, W. Cloning, expression and characterization of glycoside hydrolase family 11 endoxylanase from Bacillus pumilus ARA (2011), Biotechnol. Lett., 33, 1407-1416.
Organisms: Bacillus pumilus, Bacillus pumilus ARA
Protein: Q5EFR9 (gene XynA) [Bacillus pumilus, Bacillus pumilus ARA]
Substrates and products: the main product of hydrolysis by XynA are xylobiose, xylotriose, xylotetraose and other xylooligosaccharides, only trace amount of xylose appear [Bacillus pumilus, Bacillus pumilus ARA]; oat spelt xylan + H2O -> ? [Bacillus pumilus, Bacillus pumilus ARA]
Metals and ions: the activity of the xylanase is not significantly affected by metal ions and EDTA [Bacillus pumilus]
Subunits: x * 23000, SDS-PAGE [Bacillus pumilus]
Molecular weight: 23000 Da (x * 23000, SDS-PAGE) [Bacillus pumilus]
pH optimum: 6.6 (recombinant enzyme) [Bacillus pumilus]
Temperature optimum: 50 °C (recombinant enzyme) [Bacillus pumilus]
Thermal stability: 45 °C (purified recombinant enzyme, 2 h, stable) [Bacillus pumilus]; 60 °C (purified recombinant enzyme, 1 h, over 50% activity remaining) [Bacillus pumilus]
Cloning: gene xynA, DNA and amino acid sequence determination and analysis, sequence comparisons, expression in of His-tagged XynA in Escherichia coli strain DH10B and JM109 [Bacillus pumilus]
Purification: recombinant His-tagged XynA from Escherichia coli by nickel affinity and anion exchange chromatography [Bacillus pumilus]
Names used: a glycoside hydrolase family 11 endoxylanase [Bacillus pumilus]; XynA [Bacillus pumilus]

Sriyapai, T.; Somyoonsap, P.; Matsui, K.; Kawai, F.; Chansiri, K. Cloning of a thermostable xylanase from Actinomadura sp. S14 and its expression in Escherichia coli and Pichia pastoris (2011), J. Biosci. Bioeng., 111, 528-536.
Organisms: Actinomadura sp., Actinomadura sp. S14
Protein: isolated from compost in Thailand, gene xynS14 [Actinomadura sp., Actinomadura sp. S14]
Substrates and products: beech wood xylan + H2O -> ? [Actinomadura sp., Actinomadura sp. S14]; birch wood xylan + H2O -> ? [Actinomadura sp., Actinomadura sp. S14]; substrates are oat spelt xylan, corncob, corn hull, cane bagasse, and rice straw. Purified recombinant XynS14 shows more endo-1,4-beta-xylanase activity on xylan and xylooligosaccharides than on xylotriose [Actinomadura sp., Actinomadura sp. S14]; oat spelt xylan + H2O -> ? [Actinomadura sp., Actinomadura sp. S14]
Function: specific activity of purified recombinant XynS14, expressed in Pichia pastoris, is 2.4fold higher than recombinant XynS14, expressed in Escherichia coli [Actinomadura sp.]
Expression: up-regulated (the enzyme is induced by xylan-containing agriculture wastes and oat spelt xylan) [Actinomadura sp.]
Post-translational modification: glycoprotein (XynS14 is expressed in Pichia pastoris as glycoproteins with different glycosylation levels at four N-glycosylation sites) [Actinomadura sp.]
pH optimum: 6 (recombinant XynS14) [Actinomadura sp.]
Temperature optimum: 80 °C (recombinant XynS14) [Actinomadura sp.]
pH stability: 4 (XynS14 expressed from Pichia pastoris shows 50% remaining activity after 1 h, the enzyme expressed from Escherichia coli shows 10% remaining activity after 30 min) [Actinomadura sp.]; 5-11 (purified recombinant XynS14s, stable) [Actinomadura sp.]
Thermal stability: 60-70 °C (purified recombinant XynS14s, 12 h, completely stable) [Actinomadura sp.]; 80 °C (XynS14 expressed from Pichia pastoris shows 50% remaining activity after 2 h, the enzyme expressed from Escherichia coli shows 30% remaining activity. In the presence of sorbitol at 90% and glycerol at 50%, the enzyme retains approximately 70% and 80% activity, respectively, at 80°C for 4 h) [Actinomadura sp.]
Stability: sorbitol at 90% and glycerol at 50% stabilize the enzyme [Actinomadura sp.]
Cloning: gene xynS14, DNA and amino acid sequence determination and analysis, expression of His-tagged XynS14 in Escherichia coli and Pichia pastoris [Actinomadura sp.]
Purification: recombinant XynS14 from Pichia pastoris by ultrafiltration and gel filtration, recombinant His-tagged XynS14 from Escherichia coli by heat treatment, nickel affinity chromatography, and gel filtration [Actinomadura sp.]
Names used: endo-1,4-beta-xylanase [Actinomadura sp.]; xylanase [Actinomadura sp.]; XynS14 [Actinomadura sp.]

Anasontzis, G.E.; Zerva, A.; Stathopoulou, P.M.; Haralampidis, K.; Diallinas, G.; Karagouni, A.D.; Hatzinikolaou, D.G. Homologous overexpression of xylanase in Fusarium oxysporum increases ethanol productivity during consolidated bioprocessing (CBP) of lignocellulosics (2011), J. Biotechnol., 152, 16-23.
Organisms: Fusarium oxysporum, Fusarium oxysporum F3
Substrates and products: birch wood xylan + H2O -> (not stated) [Fusarium oxysporum, Fusarium oxysporum F3]
Function: physiological function endo-beta-1,4-xylanase is one of the key enzymes of ethanol productivity during the consolidated bioprocessing of lignocellulosics [Fusarium oxysporum]
Temperature optimum: 40 assay at [Fusarium oxysporum]
Cloning: the endo-beta-1,4-xylanase 2 gene is cloned from strain F3, then incorporated into the Fusarium oxysporum F3 genome again under the regulation of the gpdA promoter of Aspergillus nidulans. The transformation is effected through Agrobacterium tumefaciens. The transformants all show extracellular enzyme activity. Both transformants produce approximately 60% more ethanol compared to the wild type on corn cob, while for wheat bran this picture is repeated for only one of them, high extracellular xylanase activities in the transformants’ fermentation broths are maintained 2–2.5fold higher compared to the wild-type Fusarium oxysporum [Fusarium oxysporum]
Names used: endo-beta-1,4-xylanase 2 [Fusarium oxysporum]
pH Optimum: 7 assay at [Fusarium oxysporum]

Bai, Y.; Wang, J.; Zhang, Z.; Yang, P.; Shi, P.; Luo, H.; Meng, K.; Huang, H.; Yao, B. A new xylanase from thermoacidophilic Alicyclobacillus sp. A4 with broad-range pH activity and pH stability (2010), J. Ind. Microbiol. Biotechnol., 37, 187-194.
Organisms: Alicyclobacillus sp.
Protein: D3VWB5 (isolated from a hot spring in Baoshan City, Yunnan Province, China, gene xynA4)
Substrates and products: birch wood xylan + H2O -> ?; oat spelt xylan + H2O -> ?
Metals and ions: Ca2+ (activates at 1 mM); Co2+ (activates at 1 mM); Cr3+ (activates at 1 mM); Li+ (activates at 1 mM); Mg2+ (activates at 1 mM); the enzyme is unaffected by 1-10 mM K+, Na+, and EDTA; Pb2+ (activates at 1 mM)
Activators (+): 2-mercaptoethanol (activates at 1 mM)
Inhibitors (-): Cu2+; Hg2+; Mn2+; Ni2+; SDS; Zn2+
Subunits: x * 42500, about, sequence calculation
Molecular weight: 42500 Da (x * 42500, about, sequence calculation)
pH optimum: 7
pH range: 3.8-9.4 (XynA4 shows over 40% of maximal activity within this range)
Temperature optimum: 55 °C
Temperature range: 40-65 °C (XynA4 shows over 50% of maximal activity within this range)
pH stability: 2.6-12 (purified recombinant XynA4, 1 h, 37°C, over 80% remaining activity)
Thermal stability: 60 °C (purified recombinant XynA4, 1 h, pH 7.0, over 90% activity remaining, half-life is 394 min); 65 °C (purified recombinant XynA4, half-life is 17 min); 70 °C (purified recombinant XynA4, half-life is 3 min)
Cloning: gene xynA4, DNA and amino acid sequence determination and analysis, expression of His-tagged enzyme in Escherichia coli strain BL21(DE3)
Purification: recombinant His-tagged enzyme from Escherichia coli strain BL21(DE3) by nickel affinity chromatography
Names used: endo-1,4-beta-xylanase; XynA4

Lafond, M.; Tauzin, A.; Desseaux, V.; Bonnin, E.; Ajandouz, E.; Giardina, T. GH10 xylanase D from Penicillium funiculosum: Biochemical studies and xylooligosaccharide production (2011), Microb. Cell Fact., 10, 20.
Organisms: Talaromyces funiculosus
Protein: xynD (Q5ZNB1) (gene xynD)
Substrates and products: arabinoxylan + H2O -> ? (low to high viscosity arabinoxylans, and water-extractable wheat arabinoxylans with different ratio arabinose:xylose, overview); beech wood xylan + H2O -> ?; birch wood xylan + H2O -> ?; the catalytic efficiency increases slightly with increasing their chain length with a small difference of the XynD catalytic efficiency against the different xylooligosaccharides
KM: kinetics, overview
Specific activity: substrate specificity with different arabinoxylans, overview; 3-3.9 µmol/min/mg (purified recombinant enzyme, pH 5.0, 70°C); 50.4 µmol/min/mg (purified recombinant enzyme, substrate birchwood xylan, pH 5.0, 70°C); 115.9 µmol/min/mg (purified recombinant enzyme, substrate high viscosity arabinoxylan, pH 5.0, 70°C)
Function: XynD possesses four catalytic subsites with a high energy of interaction with the substrate and a fifth subsite with a small energy of interaction
Localisation: extracellular (the enzyme is secreted)
Post-translational modification: glycoprotein (the recombinant protein is N- and O-glycosylated)
Subunits: x * 64000, SDS-PAGE, x * 46000, about, deglycoylated enzyme, mass spectrometry, x * 41540, sequence calculation
Molecular weight: 41540 Da (x * 64000, SDS-PAGE, x * 46000, about, deglycoylated enzyme, mass spectrometry, x * 41540, sequence calculation); 46000 Da (x * 64000, SDS-PAGE, x * 46000, about, deglycoylated enzyme, mass spectrometry, x * 41540, sequence calculation); 64000 Da (x * 64000, SDS-PAGE, x * 46000, about, deglycoylated enzyme, mass spectrometry, x * 41540, sequence calculation)
pH optimum: 5
Temperature optimum: 80 °C
pI: 5.9 (isoelectric focusing)
Thermal stability: 70 °C (purified recombinant enzyme, 180 min, no loss of activity); 80 °C (purified recombinant enzyme, 10 min, loss of 80% activity)
Cloning: gene xynD, DNA and amino acid sequence determination and analysis, expression in Pichia pastoris strain X33
Purification: recombinant XynD 1.9fold from Pichia pastoris strain X33 by ultrafiltration and gel filtration
Names used: endo-1,4-beta-xylanase; GH10 xylanase D; XynD belongs to the GH10 family; XynD

Ko, C.; Tsai, C.; Tu, J.; Lee, H.; Ku, L.; Kuo, P.; Lai, Y. Molecular cloning and characterization of a novel thermostable xylanase from Paenibacillus campinasensis BL11 (2010), Process Biochem., 45, 1638-1644.
Organisms: Paenibacillus campinasensis, Paenibacillus campinasensis BL11
Protein: Q2I6W5 (gene xylX) [Paenibacillus campinasensis, Paenibacillus campinasensis BL11]
Substrates and products: birch wood xylan + H2O -> xylotriose + ? (product: constitutes the majority of the hydrolyzed products from oat spelt and birchwood xylan) [Paenibacillus campinasensis, Paenibacillus campinasensis BL11]; no activity with Avicel, carboxymethyl cellulose, and D-(+)-cellobiose [Paenibacillus campinasensis, Paenibacillus campinasensis BL11]; oat spelt xylan + H2O -> xylotriose + ? (product: constitutes the majority of the hydrolyzed products from oat spelt and birchwood xylan) [Paenibacillus campinasensis, Paenibacillus campinasensis BL11]
Metals and ions: no effect by 5 mM Mg2+ [Paenibacillus campinasensis]
Activators (+): 2-mercaptoethanol (activates) [Paenibacillus campinasensis]; tris-(2-carboxyethyl)-phosphine (activates) [Paenibacillus campinasensis]
Inhibitors (-): Ca2+ [Paenibacillus campinasensis]; Co2+ [Paenibacillus campinasensis]; Cu2+ [Paenibacillus campinasensis]; dithiothreitol [Paenibacillus campinasensis]; EDTA [Paenibacillus campinasensis]; Fe2+ [Paenibacillus campinasensis]; Fe3+ [Paenibacillus campinasensis]; Hg2+ (almost complete inhibition at 5 mM) [Paenibacillus campinasensis]; K+ [Paenibacillus campinasensis]; Mn2+ [Paenibacillus campinasensis]; N-bromosuccinimide (almost complete inhibition at 5 mM) [Paenibacillus campinasensis]; Ni2+ [Paenibacillus campinasensis]; Pb2+ [Paenibacillus campinasensis]; SDS [Paenibacillus campinasensis]; Sr2+ [Paenibacillus campinasensis]; Triton X-100 [Paenibacillus campinasensis]; Zn2+ [Paenibacillus campinasensis]
Specific activity: 2392 µmol/min/mg (purified recombinant enzyme, pH 7.0, 60°C) [Paenibacillus campinasensis]
Subunits: x * 41000, SDS-PAGE [Paenibacillus campinasensis]
Molecular weight: 41000 Da (x * 41000, SDS-PAGE) [Paenibacillus campinasensis]
pH optimum: 7 [Paenibacillus campinasensis]
pH range: 4-11 (activity range, correlation with temperature, overview) [Paenibacillus campinasensis]
Temperature optimum: 60 °C [Paenibacillus campinasensis]
Temperature range: 40-80 °C (activity range, correlation with pH, overview) [Paenibacillus campinasensis]
Cloning: gene xylX, DNA and amino acid sequence determination and analysis, expression of the His-tagged enzyme in Escherichia coli [Paenibacillus campinasensis]
Purification: recombinant His-tagged enzyme from Escherichia coli by nickel affinity chromatography [Paenibacillus campinasensis]
Names used: XylX belongs to the GH11 family, XylX contains a family 11 catalytic domain of the glycoside hydrolase and a family 6 cellulose-binding module [Paenibacillus campinasensis]; XylX [Paenibacillus campinasensis]

Driss, D.; Bhiri, F.; Elleuch, L.; Bouly, N.; Stals, I.; Miled, N.; Blibech, M.; Ghorbel, R.; Chaabouni, S. Purification and properties of an extracellular acidophilic endo-1,4-beta-xylanase, naturally deleted in the thumb, from Penicillium occitanis Pol6 (2011), Process Biochem., 46, 1299-1306.
Organisms: Penicillium sp. 'occitanis', Penicillium sp. 'occitanis' Pol6
Substrates and products: oat spelt xylan + H2O -> xylobiose + xylotriose + ? (PoXyn3 initially releases larger xylooligosaccharides from oat spelt xylan. These oligosaccharides are principally hydrolyzed to xylobiose and xylotriose) [Penicillium sp. 'occitanis', Penicillium sp. 'occitanis' Pol6]
Metals and ions: Co2+ (activates at 5 mM) [Penicillium sp. 'occitanis']; Cu2+ (activates at 5 mM) [Penicillium sp. 'occitanis']; Fe2+ (activates at 5 mM) [Penicillium sp. 'occitanis']; Zn2+ (activates at 5 mM) [Penicillium sp. 'occitanis']
Inhibitors (-): Ca2+ (inhibits slightly at 5 mM) [Penicillium sp. 'occitanis']; Mg2+ (inhibits slightly at 5 mM) [Penicillium sp. 'occitanis']
Specific activity: 358 µmol/min/mg (purified enzyme, substrate oat spelt xylan, pH 3.0, 45°C) [Penicillium sp. 'occitanis']
Localisation: extracellular [Penicillium sp. 'occitanis']
Source tissue: the filamentous fungus is grown on oat spelt xylan [Penicillium sp. 'occitanis']
Post-translational modification: glycoprotein (Xyn3 has a carbohydrate content of 10.83%) [Penicillium sp. 'occitanis']
Subunits: x * 22000, Xyn3, SDS-PAGE, x * 21730, Xyn3, sequence calculation [Penicillium sp. 'occitanis']; Xyn3 homology modelling [Penicillium sp. 'occitanis']
Molecular weight: 21730 Da (x * 22000, Xyn3, SDS-PAGE, x * 21730, Xyn3, sequence calculation) [Penicillium sp. 'occitanis']; 22000 Da (x * 22000, Xyn3, SDS-PAGE, x * 21730, Xyn3, sequence calculation) [Penicillium sp. 'occitanis']
pH optimum: 3 [Penicillium sp. 'occitanis']
pH range: 2-9 (activity range) [Penicillium sp. 'occitanis']
Temperature optimum: 45 °C [Penicillium sp. 'occitanis']
Temperature range: 30-50 °C (more than 75% of the activity at 30°C, rapidly decrease in activity above 50°C) [Penicillium sp. 'occitanis']
pH stability: 2-10 (the enzyme retains 100% of its activity over a wide pH range from 2.0 to 10.0) [Penicillium sp. 'occitanis']
Thermal stability: 45 °C (purified enzyme, 1 h, 91% activity remaining) [Penicillium sp. 'occitanis']; 50 °C (purified enzyme, 1 h, 70% activity remaining) [Penicillium sp. 'occitanis']; 60 °C (purified enzyme, 1 h, 50% activity remaining) [Penicillium sp. 'occitanis']; 70 °C (purified enzyme, 15 min, 68% activity remaining) [Penicillium sp. 'occitanis']
Purification: native extracellular 5.6fold Xyn3 to homogeneity by anion exchange chromatography, concentration by PEG, and gel filtration [Penicillium sp. 'occitanis']
Names used: acidophilic endo-1,4-beta-xylanase [Penicillium sp. 'occitanis']; Xyn3 [Penicillium sp. 'occitanis']

Ribeiro, L.F.; Furtado, G.P.; Lourenzoni, M.R.; Costa-Filho, A.J.; Santos, C.R.; Nogueira, S.C.; Betini, J.A., Polizeli, Mde L.; Murakami, M.T.; Ward, R.J. Engineering bifunctional laccase-xylanase chimeras for improved catalytic performance (2011), J. Biol. Chem., 286, 43026-4338.
Organisms: Bacillus subtilis
Substrates and products: 1,4-beta-D-xylan + H2O -> ?
KM: for 1,4-beta-D-xylan (Km for chimeric enzyme CorA-XynA at pH 6.5, 65°C: 6.3 mg/ml, KM for chimeric enzyme CorA-XynAG3 at pH 7.5, 75°C: 5.3 mg/ml, Km for xylanase XynA at pH 6.5, 55°C: 5.5 mg/ml, Km for thermostabel xylanase variant XynAG3 at pH 7.5, 70°C: 5.1 mg/ml)
kcat: 61 s-1 for 1,4-beta-D-xylan (pH 7.5, 70°C, thermostable xylanase variant XynAG3, calculated as D-xylose liberated from 1,4-beta-D-xylan per second); 65 s-1 for 1,4-beta-D-xylan (pH 7.5, 70°C, chimeric enzyme CorA-XynAG3, calculated as D-xylose liberated from 1,4-beta-D-xylan per second); 75 s-1 for 1,4-beta-D-xylan (pH 6.5, 65°C, chimeric enzyme CorA-XynA, calculated as D-xylose liberated from 1,4-beta-D-xylan per second); 82 s-1 for 1,4-beta-D-xylan (pH 6.5, 55°C, xylanase XynA, calculated as D-xylose liberated from 1,4-beta-D-xylan per second)
kcat/KM: for 1,4-beta-D-xylan (kcat/Km for chimeric enzyme CorA-XynA at pH 6.5, 65°C: 12 ml/mg*ml, kcat/KM for chimeric enzyme CorA-XynAG3 at pH 7.5, 75°C: 12 ml/mg*ml, kcat/Km for xylanase XynA at pH 6.5, 55°C: 14.9 ml/mg*ml, kcat/Km for thermostabel xylanase variant XynAG3 at pH 7.5, 70°C: 11.9 ml/mg*ml)
Variants: the fusion of the 1642-bp laccase (CorA) with either the 555-bp xylanase (XynA) or the thermostable variant (XynAG3) are performed by insertion of the xylanase into a surface loop of the laccase. The resulting chimeric constructs of 2197 bp contain a central region composed of the XynA or XynAG3 sequence flanked by the regions of the CorA encoding the N-terminal residues 1216 (forming the 5' region of the chimera) and the C-terminal region comprising residues 217513 of CorA. As a consequence, the final construct results in two linkage points between the laccase and xylanase domains
Molecular weight: 23000 Da (parental enzyme XynA, SDS-PAGE); 85500 Da (chimeric enzymes CorA-XynA and CorA-XynAG3, SDS-PAGE)
pH optimum: 6.5 (xylanase XynA and chimeric enzyme CorA-XynA); 7.5 (thermostabel xylanase variant XynAG3 and chimeric enzyme CorA-XynAG3)
Temperature optimum: 55 °C (xylanase XynA); 65 °C (chimeric enzyme CorAXynA); 70 °C (thermostable variant XynAG3 and chimeric enzyme CorAXynAG3)
Thermal stability: 70 °C (the thermostable variant XynAG3 loses 90% of its activity after 10 min, and after 30 min no activity is observed. The chimeric CotA-XynAG3 retains 60% activity after 10 min and about 20% activity after 120 min. The half-lives of the chimeric enzymes XynAG3 and CotA-XynAG3 are 2.2 and 21 min)
Cloning: the chimeric enzymes, CorA-XynA and CorA-XynAG3, the parental enzyme XynA, and the thermostable variant XynAG3 are produced in Escherichia coli
Purification: the chimeric enzymes, CorA-XynA and CorA-XynAG3, the parental enzyme XynA, and the thermostable variant XynAG3 are produced in Escherichia coli
Names used: endo-1,4-beta-xylanase; XynA